Losartan
Mus musculus, Comparative Toxicogenomics Database, MeSH D019808

Losartan results in decreased expression of mRNA:
- Agtr1a, Ccl2, Edn1, Ednra, Nfkb1, Tgfb1 (PMID 38271614)
- Flt1, Flt4, Pecam1, Vegfc (PMID 19771429)
- Cd36 (PMID 18302760)
- Col1a1 (PMID 18300870)
- Il6 (PMID 21479465)
- Postn (PMID 21641384)
- Ucp2 (PMID 17508912)

Losartan results in decreased expression of protein:
- Ace (PMID 25655897)
- Flt1 (PMID 19771429)
- Ucp2 (PMID 17508912)

Losartan results in increased expression of protein:
- Ace2 (PMID 25655897)
- REN (PMID 9245700)

Losartan results in increased expression of mRNA:
- Adipoq (PMID 19730415)

Losartan results in decreased activity of protein:
- Agt (PMID 21152098)

Losartan results in decreased phosphorylation of protein:
- Stat3 (PMID 33380422)

Interactions in context:
- Losartan inhibits the reaction [AGT protein results in increased expression of ACE mRNA] (PMID 33007385)
- Losartan inhibits the reaction [AGT protein results in increased expression of ACE protein] (PMID 28578904, 33007385)
- Losartan inhibits the reaction [Oxygen deficiency results in increased expression of ACE protein] (PMID 25511041)
- Losartan inhibits the reaction [Silicon Dioxide results in increased expression of ACE mRNA] (PMID 33007385)
- Losartan inhibits the reaction [Silicon Dioxide results in increased expression of ACE protein] (PMID 33007385)
- Losartan inhibits the reaction [AGT protein results in decreased expression of ACE2 mRNA] (PMID 33007385)
- Losartan inhibits the reaction [AGT protein results in decreased expression of ACE2 protein] (PMID 33007385)
- Losartan inhibits the reaction [Oxygen deficiency results in decreased expression of ACE2 protein] (PMID 25511041)
- Losartan inhibits the reaction [Silicon Dioxide results in decreased expression of ACE2 protein] (PMID 33007385)
- Losartan inhibits the reaction [AGT protein results in increased expression of ACTA2 protein] (PMID 33007385)
- Losartan inhibits the reaction [Silicon Dioxide results in increased expression of ACTA2 protein] (PMID 33007385)
- Losartan inhibits the reaction [Diethylnitrosamine results in increased expression of AFP protein] (PMID 29859236)
- Losartan inhibits the reaction [AGT protein affects the localization of CTNNB1 protein] (PMID 28578904)
- Losartan inhibits the reaction [AGT protein results in decreased abundance of angiotensin I (1-7)] (PMID 33007385)
- Losartan inhibits the reaction [AGT protein results in decreased expression of CDH1 protein] (PMID 33007385)
- Losartan inhibits the reaction [AGT protein results in decreased expression of MAS1 protein] (PMID 33007385)
- Losartan inhibits the reaction [AGT protein results in decreased expression of NFE2L2 protein] (PMID 28578904)
- Losartan inhibits the reaction [AGT protein results in decreased expression of NPHS1 protein] (PMID 28578904)
- Losartan inhibits the reaction [AGT protein results in decreased expression of PODXL protein] (PMID 28578904)
- Losartan inhibits the reaction [AGT protein results in decreased expression of WT1 protein] (PMID 28578904)
- Losartan inhibits the reaction [AGT protein results in increased activity of PARP1 protein] (PMID 15502880)
- Losartan inhibits the reaction [AGT protein results in increased expression of AGT protein] (PMID 28578904, 33007385)
- Losartan inhibits the reaction [AGT protein results in increased expression of AGTR1A protein] (PMID 28578904)
- Losartan inhibits the reaction [AGT protein results in increased expression of AGTR1 protein] (PMID 33007385)
- Losartan inhibits the reaction [AGT protein results in increased expression of AKT2 protein] (PMID 28578904)
- Losartan inhibits the reaction [AGT protein results in increased expression of CCL2 protein] (PMID 28578904)
- Losartan inhibits the reaction [AGT protein results in increased expression of COL3A1 protein] (PMID 33007385)
- Losartan inhibits the reaction [AGT protein results in increased expression of CTNNB1 mRNA] (PMID 28578904)
- Losartan inhibits the reaction [AGT protein results in increased expression of CTNNB1 protein] (PMID 28578904)
- Losartan inhibits the reaction [AGT protein results in increased expression of DES protein] (PMID 28578904)
- Losartan inhibits the reaction [AGT protein results in increased expression of FOS protein] (PMID 15528393)
- Losartan inhibits the reaction [AGT protein results in increased expression of MMP7 protein] (PMID 28578904)
- Losartan inhibits the reaction [AGT protein results in increased expression of PTGS2 protein] (PMID 28578904)
- Losartan inhibits the reaction [AGT protein results in increased expression of RELA protein] (PMID 28578904)
- Losartan inhibits the reaction [AGT protein results in increased expression of REN1 protein] (PMID 28578904)
- Losartan inhibits the reaction [AGT protein results in increased expression of SOD3 protein] (PMID 10400907)
- Losartan inhibits the reaction [AGT protein results in increased expression of TWIST1 protein] (PMID 28578904)
- Losartan inhibits the reaction [AGT protein results in increased expression of VIM protein] (PMID 33007385)
- Losartan inhibits the reaction [AGT protein results in increased expression of WNT1 mRNA] (PMID 28578904)
- Losartan inhibits the reaction [AGT protein results in increased expression of WNT1 protein] (PMID 28578904)
- Losartan inhibits the reaction [Silicon Dioxide results in decreased expression of AGT protein alternative form] (PMID 33007385)
- Losartan inhibits the reaction [Silicon Dioxide results in increased expression of AGT protein] (PMID 33007385)
- [Losartan results in decreased activity of AGT protein] which results in decreased activity of TGFB1 protein (PMID 21152098)
- Losartan inhibits the reaction [Oxygen deficiency results in increased expression of AGTR1 protein] (PMID 25511041)
- Losartan inhibits the reaction [Silicon Dioxide results in increased expression of AGTR1 protein] (PMID 33007385)
- Losartan binds to and results in decreased activity of AGTR1A protein (PMID 15528393)
- Losartan inhibits the reaction [Hydrogen Peroxide results in increased expression of AGTR1A mRNA] (PMID 22306536)
- Losartan inhibits the reaction [Oxygen deficiency results in decreased expression of AGTR2 protein] (PMID 25511041)
- [KN 93 co-treated with Losartan] inhibits the reaction [bisphenol A results in increased phosphorylation of CAMK2A protein] (PMID 25103225)
- Losartan inhibits the reaction [bisphenol A results in increased phosphorylation of CAMK2A protein] (PMID 25103225)
- Losartan inhibits the reaction [Diethylnitrosamine results in increased expression of CCND1 mRNA] (PMID 29859236)
- Losartan promotes the reaction [[Dietary Fats co-treated with Cholesterol] results in increased expression of CD36 mRNA] (PMID 18302760)
- Losartan inhibits the reaction [Silicon Dioxide results in decreased expression of CDH1 protein] (PMID 33007385)
- Losartan inhibits the reaction [Lipopolysaccharides results in increased expression of COL1A1 mRNA] (PMID 23585870)
- Losartan inhibits the reaction [Lipopolysaccharides results in increased expression of COL3A1 mRNA] (PMID 23585870)
- Losartan inhibits the reaction [Silicon Dioxide results in increased expression of COL3A1 protein] (PMID 33007385)
- Losartan inhibits the reaction [Furosemide results in increased expression of FOS protein] (PMID 15528393)
- Losartan inhibits the reaction [Polyethylene Glycols results in increased expression of FOS protein] (PMID 15528393)
- Losartan inhibits the reaction [Diethylnitrosamine results in increased activity of GPT protein] (PMID 29859236)
- Losartan inhibits the reaction [Silicon Dioxide results in decreased expression of MAS1 protein] (PMID 33007385)
- Losartan inhibits the reaction [Diethylnitrosamine results in increased expression of MMP2 protein] (PMID 29859236)
- Losartan inhibits the reaction [Lipopolysaccharides results in increased expression of MMP2 mRNA] (PMID 23585870)
- Losartan inhibits the reaction [Lipopolysaccharides results in increased expression of MMP9 mRNA] (PMID 23585870)
- Losartan inhibits the reaction [Hydrogen Peroxide results in increased expression of NCF1 mRNA] (PMID 22306536)
- Losartan inhibits the reaction [Diethylnitrosamine results in decreased expression of NFKB1 protein] (PMID 29859236)
- Losartan inhibits the reaction [Ammonium Chloride results in increased expression of NHE3 protein] (PMID 18287403)
- NPR1 protein mutant form affects the susceptibility to Losartan (PMID 20881240)
- Losartan inhibits the reaction [[Dietary Fats co-treated with Cholesterol] results in increased expression of PPARG mRNA] (PMID 18302760)
- Losartan inhibits the reaction [Diethylnitrosamine results in increased phosphorylation of RELA protein] (PMID 29859236)
- Losartan inhibits the reaction [[Dietary Fats co-treated with Cholesterol] results in decreased expression of SCARB1 mRNA] (PMID 18302760)
- Losartan inhibits the reaction [SLC2A9 protein results in increased uptake of Uric Acid] (PMID 19587147)
- Losartan inhibits the reaction [Diethylnitrosamine results in increased expression of TGFB1 protein] (PMID 29859236)
- Losartan inhibits the reaction [Diethylnitrosamine results in increased expression of TNF protein] (PMID 29859236)
- Losartan inhibits the reaction [Diethylnitrosamine results in increased expression of VEGFA protein] (PMID 29859236)
- Losartan inhibits the reaction [Oxygen deficiency results in increased expression of VEGFA protein] (PMID 25511041)
- Losartan inhibits the reaction [Silicon Dioxide results in increased expression of VIM protein] (PMID 33007385)

Effects on cell and tissue processes:
- Losartan inhibits the reaction [AGT protein modified form results in increased apoptotic process], in Cell Line, Transformed, Mesangial Cells (PMID 12606818)
- Losartan results in decreased apoptotic process, in Islets of Langerhans (PMID 17508912)
- Losartan inhibits the reaction [TRPC6 protein results in decreased blood circulation], in Kidney (PMID 39226116)
- Losartan inhibits the reaction [[[[EDN1 protein co-treated with AGT protein] affects the susceptibility to TRPC6 protein] which affects calcium ion homeostasis] which results in increased abundance of Calcium], in Podocytes (PMID 39226116)
- Losartan inhibits the reaction [[TRPC6 protein affects calcium ion homeostasis] which results in increased abundance of Calcium], in Podocytes (PMID 39226116)
- Losartan inhibits the reaction [[[EDN1 protein co-treated with AGT protein] affects cellular calcium ion homeostasis] which results in increased abundance of Calcium], in Blood Vessels, Myocytes, Smooth Muscle (PMID 39226116)
- Losartan inhibits the reaction [AGT protein results in increased cellular metabolic process], in Lung, Epithelial Cells, Cell Line (PMID 33007385)
- Losartan inhibits the reaction [AGT protein results in increased cellular response to DNA damage stimulus], in Microvessels, Endothelial Cells, Cells, Cultured (PMID 15502880)
- Losartan inhibits the reaction [AGT protein results in increased epithelial to mesenchymal transition], in Lung, Epithelial Cells, Cell Line (PMID 33007385)
- Losartan inhibits the reaction [Silicon Dioxide results in increased epithelial to mesenchymal transition], in Lung (PMID 33007385)
- Losartan inhibits the reaction [Silicon Dioxide results in increased extracellular matrix assembly], in Lung (PMID 33007385)
- Losartan results in decreased inflammatory response, in Lung (PMID 25655897)
- Losartan results in decreased membrane lipid catabolic process (PMID 9245700)
- [bisphenol A co-treated with KN 93 co-treated with Losartan co-treated with Calcimycin] results in increased nitric oxide biosynthetic process, in Carotid Arteries (PMID 25103225)
- [bisphenol A co-treated with Losartan co-treated with Calcimycin] results in increased nitric oxide biosynthetic process, in Carotid Arteries (PMID 25103225)
- [Losartan co-treated with Calcimycin] results in increased nitric oxide biosynthetic process, in Carotid Arteries (PMID 25103225)
- Losartan inhibits the reaction [TRPC6 protein results in decreased podocyte development], in Kidney (PMID 39226116)
- Losartan inhibits the reaction [bisphenol A results in increased protein oxidation], in Carotid Arteries (PMID 25103225)
- Losartan promotes the reaction [KN 93 inhibits the reaction [bisphenol A results in increased protein oxidation]], in Carotid Arteries (PMID 25103225)
- Losartan inhibits the reaction [Dietary Fats promotes the reaction [[Gasoline co-treated with Vehicle Emissions] affects regulation of blood-brain barrier permeability]], in Blood-Brain Barrier, Endothelial Cells, Astrocytes, Cells, Cultured (PMID 31132127)
- Losartan affects the reaction [PER2 protein affects the reaction [Sodium Chloride, Dietary deficiency affects regulation of blood pressure]] (PMID 26781276)
- Losartan affects the reaction [Sodium Chloride, Dietary deficiency affects regulation of blood pressure] (PMID 26781276)
- Losartan inhibits the reaction [[TRPC6 protein affects the susceptibility to AGT protein] which affects regulation of blood pressure], in Cardiovascular System (PMID 39226116)
- Losartan results in decreased regulation of blood pressure, in Cardiovascular System (PMID 21479465)
- Losartan results in increased regulation of heart rate, in Heart (PMID 21479465)
- Losartan inhibits the reaction [TRPC6 protein affects regulation of mitochondrial membrane potential], in Kidney, Mitochondria (PMID 39226116)
- Losartan results in decreased regulation of organ growth, in Heart (PMID 7564367)
- Losartan results in decreased response to angiotensin, in Lung (PMID 21061449)
- [Losartan results in decreased response to angiotensin] which results in decreased susceptibility to des-aspartate-angiotensin I, in Lung (PMID 21061449)
- Losartan results in decreased response to oxidative stress, in Islets of Langerhans (PMID 17508912)
- [Losartan results in decreased response to oxidative stress] which results in decreased expression of UCP2 mRNA, in Islets of Langerhans (PMID 17508912)
- [Losartan results in decreased response to oxidative stress] which results in decreased expression of UCP2 protein, in Islets of Langerhans (PMID 17508912)
- Losartan results in decreased response to toxic substance, in Lung (PMID 21061449)
- [Losartan results in decreased response to toxic substance] which results in decreased susceptibility to 2-chloroethyl ethyl sulfide, in Lung (PMID 21061449)
- [KN 93 co-treated with Losartan] inhibits the reaction [[bisphenol A co-treated with Calcimycin] results in increased superoxide anion generation], in Carotid Arteries (PMID 25103225)
- Losartan inhibits the reaction [[bisphenol A co-treated with Calcimycin] results in increased superoxide anion generation], in Carotid Arteries (PMID 25103225)
- Losartan affects the reaction [[TRPC6 protein affects tissue remodeling] which affects the expression of CDH5 protein], in Kidney (PMID 39226116)
- Losartan affects the reaction [[TRPC6 protein affects tissue remodeling] which affects the expression of REN1 protein], in Kidney (PMID 39226116)
- Losartan results in increased tissue remodeling, in Kidney (PMID 39226116)
- [Losartan results in increased tissue remodeling] which results in increased expression of CDH5 protein, in Kidney (PMID 39226116)
- [Losartan results in increased tissue remodeling] which results in increased expression of REN1 protein, in Kidney (PMID 39226116)
